dihydroflavonol 4-reductase
EC 1.1.1.219
Class: Oxidoreductases > Acting on the CH-OH group of donors > With NAD+ or NADP+ as acceptor
Systematic name: (2R,3S,4S)-leucoanthocyanidin:NADP+ 4-oxidoreductase
Also called: dihydrokaempferol 4-reductase; dihydromyricetin reductase; NADPH-dihydromyricetin reductase; dihydroquercetin reductase; DFR (gene name); cis-3,4-leucopelargonidin:NADP+ 4-oxidoreductase; dihydroflavanol 4-reductase (incorrect)

[Reaction]
* a (2R,3S,4S)-leucoanthocyanidin + NADP+ = a (2R,3R)-dihydroflavonol + NADPH + H+

[Reactions in KEGG]
* cis-3,4-Leucopelargonidin + NADP+ <=> Dihydrokaempferol + NADPH + H+ (R03123)
* Leucocyanidin + NADP+ <=> Taxifolin + NADPH + H+ (R03636)
* Leucodelphinidin + NADP+ <=> Dihydromyricetin + NADPH + H+ (R05038)
* 5-Deoxyleucopelargonidin + NADP+ <=> Garbanzol + NADPH + H+ (R07998)
* Fisetinidol-4beta-ol + NADP+ <=> Fustin + NADPH + H+ (R07999)
* (2R,3S,4S)-Leucoanthocyanidin + NADP+ <=> (2R,3R)-Dihydroflavonol + NADPH + H+ (R11500)

[Substrates]
* (2R,3S,4S)-leucoanthocyanidin; NADP+

[Products]
* (2R,3R)-dihydroflavonol; NADPH; H+

[Pathways]
* Flavonoid biosynthesis (map00941)
* Metabolic pathways (map01100)
* Biosynthesis of secondary metabolites (map01110)

[Comment]
* This plant enzyme, involved in the biosynthesis of anthocyanidins, is known to act on (+)-dihydrokaempferol, (+)-taxifolin, and (+)-dihydromyricetin, although some enzymes may act only on a subset of these compounds. Each dihydroflavonol is reduced to the corresponding cis-flavan-3,4-diol. NAD+ can act instead of NADP+, but more slowly.

[Orthologs]
* dihydroflavonol-4-reductase (K00091)
* bifunctional dihydroflavonol 4-reductase/flavanone 4-reductase (DFR, K13082): Arabidopsis DFR

[History]
* EC 1.1.1.219 created 1989, modified 2016

[References]
* Heller W et al. Enzymatic reduction of (+)-dihydroflavonols to flavan-3,4-cis-diols with flower extracts from Matthiola incana and its role in anthocyanin biosynthesis. Planta 165:284-7 (1985) PMID:24241054
* Stafford HA and Lester HH. Flavan-3-ol Biosynthesis : The Conversion of (+)-Dihydromyricetin to Its Flavan-3,4-Diol (Leucodelphinidin) and to (+)-Gallocatechin by Reductases Extracted from Tissue Cultures of Ginkgo biloba and Pseudotsuga menziesii. Plant Physiol 78:791-794 (1985) PMID:16664326
* Fischer D et al. Purification and characterization of (+)dihydroflavonol (3-hydroxyflavanone) 4-reductase from flowers of Dahlia variabilis. Arch Biochem Biophys 264:40-7 (1988) PMID:3293532
* Li H et al. Molecular characterization and expression analysis of dihydroflavonol 4-reductase (DFR) gene in Saussurea medusa. Mol Biol Rep 39:2991-9 (2012) PMID:21701830
